Glucose (part 16 of 16)
Mus musculus, Comparative Toxicogenomics Database, MeSH D005947

- [Glucose results in increased secretion of HMGB1 protein] which results in increased positive regulation of tight junction disassembly, in Blood Vessels, Endothelial Cells, Cell Line, Tumor (PMID 27783111)
- Glycyrrhizic Acid inhibits the reaction [Glucose results in increased positive regulation of tight junction disassembly], in Blood Vessels, Endothelial Cells, Cell Line, Tumor (PMID 27783111)
- NLRP3 protein promotes the reaction [Glucose results in increased positive regulation of tight junction disassembly], in Blood Vessels, Endothelial Cells, Cell Line, Tumor (PMID 27783111)
- MIR144 mRNA inhibits the reaction [[Oxygen deficiency co-treated with Glucose deficiency] results in increased positive regulation of transcription from RNA polymerase II promoter in response to oxidative stress], in Hippocampus, Neurons, Cell Line, Transformed (PMID 29457851)
- [Oxygen deficiency co-treated with Glucose deficiency] results in increased positive regulation of transcription from RNA polymerase II promoter in response to oxidative stress, in Hippocampus, Neurons, Cell Line, Transformed (PMID 29457851)
- Glucose results in increased positive regulation of type B pancreatic cell apoptotic process, in Insulin-Secreting Cells (PMID 34588186)
- imeglimin inhibits the reaction [Glucose results in increased positive regulation of type B pancreatic cell apoptotic process], in Insulin-Secreting Cells (PMID 34588186)
- [imeglimin co-treated with Glucose] results in increased positive regulation of type B pancreatic cell proliferation, in Insulin-Secreting Cells (PMID 34588186)
- Acetylcysteine inhibits the reaction [Glucose results in increased positive regulation of vascular permeability], in Blood Vessels, Endothelial Cells, Cell Line, Tumor (PMID 27783111)
- Glucose results in increased positive regulation of vascular permeability, in Blood Vessels, Endothelial Cells, Cell Line, Tumor (PMID 27783111)
- Glycyrrhizic Acid inhibits the reaction [Glucose results in increased positive regulation of vascular permeability], in Blood Vessels, Endothelial Cells, Cell Line, Tumor (PMID 27783111)
- NLRP3 protein promotes the reaction [Glucose results in increased positive regulation of vascular permeability], in Blood Vessels, Endothelial Cells, Cell Line, Tumor (PMID 27783111)
- AHR gene alternative form affects the reaction [[beta-Naphthoflavone affects primary metabolic process] which results in decreased abundance of Glucose], in Liver (PMID 29521512)
- AHR gene alternative form affects the reaction [[beta-Naphthoflavone affects primary metabolic process] which results in decreased abundance of Glucose], in Mammary Glands, Animal (PMID 29521512)
- [beta-Naphthoflavone affects primary metabolic process] which results in decreased abundance of Glucose, in Mammary Glands, Animal (PMID 29521512)
- [beta-Naphthoflavone affects primary metabolic process] which results in decreased abundance of Glucose, in Liver (PMID 29521512)
- 4-benzyl-2-methyl-1,2,4-thiadiazolidine-3,5-dione inhibits the reaction [[[Glucose co-treated with gastrodin] affects protein import into nucleus] which affects the import of NFE2L2 protein], in Myocytes, Cardiac, Cell Line, Cell Nucleus (PMID 33764184)
- diphenyleneiodonium inhibits the reaction [Glucose promotes the reaction [[Particulate Matter affects protein import into nucleus] which results in increased import of RELA protein]], in Macrophages, Cell Line, Transformed (PMID 37919797)
- Glucose affects protein import into nucleus, in Podocytes, Cells, Cultured (PMID 17065336)
- [Glucose affects protein import into nucleus] which results in increased import of NFKB1 protein, in Podocytes, Cells, Cultured (PMID 17065336)
- [Glucose co-treated with gastrodin] affects protein import into nucleus, in Myocytes, Cardiac, Cell Line, Cell Nucleus (PMID 33764184)
- [[Glucose co-treated with gastrodin] affects protein import into nucleus] which affects the import of NFE2L2 protein, in Myocytes, Cardiac, Cell Line, Cell Nucleus (PMID 33764184)
- Glucose promotes the reaction [[Particulate Matter affects protein import into nucleus] which results in increased import of RELA protein], in Macrophages, Cell Line, Transformed (PMID 37919797)
- INO 1001 inhibits the reaction [[Glucose affects protein import into nucleus] which results in increased activity of and results in increased import of NFKB1 protein], in Podocytes, Cells, Cultured (PMID 17065336)
- 2-(4-morpholinyl)-8-phenyl-4H-1-benzopyran-4-one inhibits the reaction [Calcitriol inhibits the reaction [Glucose results in increased protein lipidation]], in Skull, Osteoblasts, Cells, Cultured (PMID 33450223)
- Calcitriol inhibits the reaction [Glucose results in increased protein lipidation], in Skull, Osteoblasts, Cells, Cultured (PMID 33450223)
- FOXO1 protein inhibits the reaction [Calcitriol inhibits the reaction [Glucose results in increased protein lipidation]], in Skull, Osteoblasts, Cells, Cultured (PMID 33450223)
- Glucose results in increased protein lipidation, in Skull, Osteoblasts, Cells, Cultured (PMID 33450223)
- Glucose results in increased protein poly-ADP-ribosylation, in Podocytes, Cells, Cultured (PMID 17065336)
- INO 1001 inhibits the reaction [Glucose results in increased protein poly-ADP-ribosylation], in Podocytes, Cells, Cultured (PMID 17065336)
- N-(oxo-5,6-dihydrophenanthridin-2-yl)-N,N-dimethylacetamide hydrochloride inhibits the reaction [Glucose results in increased protein poly-ADP-ribosylation], in Podocytes, Cells, Cultured (PMID 17065336)
- Glucose inhibits the reaction [Silicon Dioxide results in decreased P-type sodium:potassium-exchanging transporter activity], in Pulmonary Alveoli, Macrophages, Cells, Cultured (PMID 34170461)
- [Glucose co-treated with imeglimin] affects purine nucleoside metabolic process, in Islets of Langerhans (PMID 40638403)
- [[Glucose co-treated with imeglimin] affects purine nucleoside metabolic process] which results in decreased abundance of Inosine, in Islets of Langerhans (PMID 40638403)
- [[Glucose co-treated with imeglimin] affects purine nucleoside metabolic process] which results in increased abundance of 5'-methylthioadenosine, in Islets of Langerhans (PMID 40638403)
- Glucose affects purine nucleotide metabolic process, in Islets of Langerhans (PMID 40638403)
- [Glucose affects purine nucleotide metabolic process] which results in increased abundance of NAD, in Islets of Langerhans (PMID 40638403)
- [Glucose co-treated with imeglimin] affects purine nucleotide metabolic process, in Islets of Langerhans (PMID 40638403)
- [[Glucose co-treated with imeglimin] affects purine nucleotide metabolic process] which results in increased abundance of 2'-deoxy-5'-adenosine monophosphate, in Islets of Langerhans (PMID 40638403)
- [[Glucose co-treated with imeglimin] affects purine nucleotide metabolic process] which results in increased abundance of NAD, in Islets of Langerhans (PMID 40638403)
- [Glucose co-treated with imeglimin] affects pyridoxal metabolic process, in Islets of Langerhans (PMID 40638403)
- [[Glucose co-treated with imeglimin] affects pyridoxal metabolic process] which results in increased abundance of Pyridoxal Phosphate, in Islets of Langerhans (PMID 40638403)
- [Glucose co-treated with imeglimin] affects pyrimidine nucleotide metabolic process, in Islets of Langerhans (PMID 40638403)
- [[Glucose co-treated with imeglimin] affects pyrimidine nucleotide metabolic process] which results in decreased abundance of Uridine Diphosphate Glucose, in Islets of Langerhans (PMID 40638403)
- [[Glucose co-treated with imeglimin] affects pyrimidine nucleotide metabolic process] which results in increased abundance of Cytidine Diphosphate Choline, in Islets of Langerhans (PMID 40638403)
- [[Glucose co-treated with imeglimin] affects pyrimidine nucleotide metabolic process] which results in increased abundance of Deoxycytidine Monophosphate, in Islets of Langerhans (PMID 40638403)
- Glucose results in decreased pyruvate dehydrogenase activity, in Podocytes, Cell Line, Transformed (PMID 39922521)
- 3-methylquercetin inhibits the reaction [Glucose results in increased reactive oxygen species biosynthetic process], in Embryo, Mammalian, Neural Stem Cells, Cells, Cultured (PMID 26887929)
- Glucose results in increased reactive oxygen species biosynthetic process, in Embryo, Mammalian, Neural Stem Cells, Cells, Cultured (PMID 26887929)
- Glucose results in increased reactive oxygen species biosynthetic process, in Kidney, Mesangial Cells, Cell Line, Transformed, Intracellular Space (PMID 31525975)
- Glucose results in increased reactive oxygen species biosynthetic process, in Podocytes, Cells, Cultured, Intracellular Space (PMID 17065336)
- INO 1001 inhibits the reaction [Glucose results in increased reactive oxygen species biosynthetic process], in Podocytes, Cells, Cultured, Intracellular Space (PMID 17065336)
- N-(oxo-5,6-dihydrophenanthridin-2-yl)-N,N-dimethylacetamide hydrochloride inhibits the reaction [Glucose results in increased reactive oxygen species biosynthetic process], in Podocytes, Cells, Cultured, Intracellular Space (PMID 17065336)
- tanshinone inhibits the reaction [Glucose results in increased reactive oxygen species biosynthetic process], in Kidney, Mesangial Cells, Cell Line, Transformed, Intracellular Space (PMID 31525975)
- 2-(4-morpholinyl)-8-phenyl-4H-1-benzopyran-4-one inhibits the reaction [SMARCA4A protein inhibits the reaction [[Glucose affects reactive oxygen species metabolic process] which results in increased abundance of Reactive Oxygen Species]], in Podocytes, Cell Line, Transformed, Intracellular Space (PMID 33270355)
- Calcitriol inhibits the reaction [[Glucose affects reactive oxygen species metabolic process] which results in increased abundance of Reactive Oxygen Species], in Skull, Osteoblasts, Cells, Cultured (PMID 33450223)
- Fatty Acids, Nonesterified promotes the reaction [[Glucose results in increased reactive oxygen species metabolic process] which results in increased abundance of Reactive Oxygen Species], in Hepatocytes, Cell Line, Transformed (PMID 39059604)
- fucoxanthin inhibits the reaction [[Glucose affects reactive oxygen species metabolic process] which results in increased abundance of Reactive Oxygen Species], in Mesangial Cells, Cell Line, Transformed (PMID 33448797)
- Glucose affects reactive oxygen species metabolic process, in Podocytes, Cell Line, Transformed, Intracellular Space (PMID 33270355)
- Glucose affects reactive oxygen species metabolic process, in Mesangial Cells, Cell Line, Transformed (PMID 33448797)
- Glucose affects reactive oxygen species metabolic process, in Skull, Osteoblasts, Cells, Cultured (PMID 33450223)
- Glucose affects reactive oxygen species metabolic process, in Insulin-Secreting Cells, Cell Line, Tumor, Intracellular Space (PMID 34225579)
- [Glucose affects reactive oxygen species metabolic process] which results in increased abundance of Reactive Oxygen Species, in Podocytes, Cell Line, Transformed, Intracellular Space (PMID 33270355)
- [Glucose affects reactive oxygen species metabolic process] which results in increased abundance of Reactive Oxygen Species, in Mesangial Cells, Cell Line, Transformed (PMID 33448797)
- [Glucose affects reactive oxygen species metabolic process] which results in increased abundance of Reactive Oxygen Species, in Skull, Osteoblasts, Cells, Cultured (PMID 33450223)
- [Glucose affects reactive oxygen species metabolic process] which results in increased abundance of Reactive Oxygen Species, in Insulin-Secreting Cells, Cell Line, Tumor, Intracellular Space (PMID 34225579)
- [Glucose affects reactive oxygen species metabolic process] which results in increased abundance of Reactive Oxygen Species, in Microglia, Cell Line (PMID 38334676)
- [Glucose deficiency co-treated with Oxygen deficiency] affects reactive oxygen species metabolic process, in Neurons, Cell Line, Tumor (PMID 33759271)
- [[Glucose deficiency co-treated with Oxygen deficiency] affects reactive oxygen species metabolic process] which results in increased abundance of Reactive Oxygen Species, in Neurons, Cell Line, Tumor (PMID 33759271)
- Glucose results in increased reactive oxygen species metabolic process, in Hepatocytes, Cell Line, Transformed (PMID 39059604)
- [Glucose results in increased reactive oxygen species metabolic process] which results in increased abundance of Reactive Oxygen Species, in Hepatocytes, Cell Line, Transformed (PMID 39059604)
- HIF1A protein affects the reaction [[[Glucose deficiency co-treated with Oxygen deficiency] affects reactive oxygen species metabolic process] which results in increased abundance of Reactive Oxygen Species], in Neurons, Cell Line, Tumor (PMID 33759271)
- HIF1A protein affects the reaction [MIR186 mRNA affects the reaction [[[Glucose deficiency co-treated with Oxygen deficiency] affects reactive oxygen species metabolic process] which results in increased abundance of Reactive Oxygen Species]], in Neurons, Cell Line, Tumor (PMID 33759271)
- imeglimin inhibits the reaction [[Glucose affects reactive oxygen species metabolic process] which results in increased abundance of Reactive Oxygen Species], in Microglia, Cell Line (PMID 38334676)
- [INS protein co-treated with Glucose] affects reactive oxygen species metabolic process, in 3T3-L1 Cells (PMID 22634610)
- jujuboside A inhibits the reaction [Fatty Acids, Nonesterified promotes the reaction [[Glucose results in increased reactive oxygen species metabolic process] which results in increased abundance of Reactive Oxygen Species]], in Hepatocytes, Cell Line, Transformed (PMID 39059604)
- MIR186 mRNA affects the reaction [[[Glucose deficiency co-treated with Oxygen deficiency] affects reactive oxygen species metabolic process] which results in increased abundance of Reactive Oxygen Species], in Neurons, Cell Line, Tumor (PMID 33759271)
- MIR186 mRNA inhibits the reaction [[[Glucose deficiency co-treated with Oxygen deficiency] affects reactive oxygen species metabolic process] which results in increased abundance of Reactive Oxygen Species], in Neurons, Cell Line, Tumor (PMID 33759271)
- NFE2L2 protein affects the reaction [SMARCA4A protein inhibits the reaction [[Glucose affects reactive oxygen species metabolic process] which results in increased abundance of Reactive Oxygen Species]], in Podocytes, Cell Line, Transformed, Intracellular Space (PMID 33270355)
- SMARCA4A protein inhibits the reaction [[Glucose affects reactive oxygen species metabolic process] which results in increased abundance of Reactive Oxygen Species], in Podocytes, Cell Line, Transformed, Intracellular Space (PMID 33270355)
- [cyanoginosin LR affects regulation of carbohydrate metabolic process] which results in decreased abundance of Glucose, in Liver (PMID 26984711)
- [Glucose affects regulation of cholesterol metabolic process] which results in increased abundance of Cholesterol, in Kidney Tubules, Epithelial Cells, Cell Line (PMID 34485530)
- morroniside inhibits the reaction [[Glucose affects regulation of cholesterol metabolic process] which results in increased abundance of Cholesterol], in Kidney Tubules, Epithelial Cells, Cell Line (PMID 34485530)
- PPARGC1A affects the reaction [morroniside inhibits the reaction [[Glucose affects regulation of cholesterol metabolic process] which results in increased abundance of Cholesterol]], in Kidney Tubules, Epithelial Cells, Cell Line (PMID 34485530)
- [perfluorooctane sulfonic acid affects regulation of glucose metabolic process] which results in decreased abundance of Glucose, in Liver (PMID 31926186)
- [sodium arsenite affects regulation of glycolytic process] which results in increased abundance of Glucose, in Serum (PMID 25367288)
- Glucose inhibits the reaction [IL1B protein results in increased regulation of MAPK cascade], in Chondrocytes, Cell Line (PMID 30098273)
- 2-Methoxyestradiol inhibits the reaction [Glucose affects regulation of membrane permeability], in Brain, Microvessels, Endothelial Cells, Cells, Cultured (PMID 21617913)
- 3-(5'-hydroxymethyl-2'-furyl)-1-benzylindazole inhibits the reaction [Glucose affects regulation of membrane permeability], in Brain, Microvessels, Endothelial Cells, Cells, Cultured (PMID 21617913)
- Glucose affects regulation of membrane permeability, in Brain, Microvessels, Endothelial Cells, Cells, Cultured (PMID 21617913)
- HIF1A mutant form inhibits the reaction [Glucose affects regulation of membrane permeability], in Brain, Microvessels, Endothelial Cells, Cells, Cultured (PMID 21617913)
- Glucose inhibits the reaction [[Potassium affects regulation of membrane potential] which affects the secretion of INS1 protein], in Islets of Langerhans (PMID 9366569)
- Glucose inhibits the reaction [[Tolbutamide affects regulation of membrane potential] which affects the secretion of INS1 protein], in Islets of Langerhans (PMID 9366569)
- [Oxygen deficiency co-treated with Glucose deficiency] affects regulation of membrane potential, in Substantia Nigra, Neurons (PMID 16624565)
- PARK7 protein affects the reaction [[Oxygen deficiency co-treated with Glucose deficiency] affects regulation of membrane potential], in Substantia Nigra, Neurons (PMID 16624565)
- gastrodin inhibits the reaction [Glucose affects regulation of mitochondrial membrane potential], in Myocytes, Cardiac, Cell Line, Mitochondria (PMID 33764184)
- Glucose affects regulation of mitochondrial membrane potential, in Podocytes, Cells, Cultured, Mitochondrial Membranes (PMID 17065336)
- Glucose affects regulation of mitochondrial membrane potential, in Myocytes, Cardiac, Cell Line, Mitochondria (PMID 33764184)
- Glucose results in increased regulation of mitochondrial membrane potential, in Islets of Langerhans (PMID 10199125)
- [GPD2 mutant form co-treated with Aminooxyacetic Acid] inhibits the reaction [Glucose results in increased regulation of mitochondrial membrane potential], in Islets of Langerhans (PMID 10199125)
- INO 1001 inhibits the reaction [Glucose affects regulation of mitochondrial membrane potential], in Podocytes, Cells, Cultured, Mitochondrial Membranes (PMID 17065336)
- N-(oxo-5,6-dihydrophenanthridin-2-yl)-N,N-dimethylacetamide hydrochloride inhibits the reaction [Glucose affects regulation of mitochondrial membrane potential], in Podocytes, Cells, Cultured, Mitochondrial Membranes (PMID 17065336)
- [Oxygen deficiency co-treated with Glucose deficiency] affects regulation of mitochondrial membrane potential, in Neurons, Cell Line, Tumor (PMID 25238743)
- Glucose affects regulation of p38MAPK cascade, in Muscle, Smooth, Vascular, Cells, Cultured (PMID 24659233)
- Resveratrol affects the reaction [Glucose affects regulation of p38MAPK cascade], in Muscle, Smooth, Vascular, Cells, Cultured (PMID 24659233)
- [aristolochic acid I affects regulation of primary metabolic process] which results in increased abundance of Glucose, in Testis (PMID 31009690)
- [[bisphenol A co-treated with sodium arsenite] affects regulation of primary metabolic process] which results in increased abundance of Glucose, in Serum (PMID 30208560)
- [sodium arsenite affects regulation of primary metabolic process] which results in increased abundance of Glucose, in Serum (PMID 30208560)
- [Glucose affects regulation of triglyceride metabolic process] which results in increased abundance of Triglycerides, in Kidney Tubules, Epithelial Cells, Cell Line (PMID 34485530)
- morroniside inhibits the reaction [[Glucose affects regulation of triglyceride metabolic process] which results in increased abundance of Triglycerides], in Kidney Tubules, Epithelial Cells, Cell Line (PMID 34485530)
- gastrodin inhibits the reaction [Glucose results in increased release of cytochrome c from mitochondria], in Myocytes, Cardiac, Cell Line (PMID 33764184)
- Glucose results in increased release of cytochrome c from mitochondria, in Myocytes, Cardiac, Cell Line (PMID 33764184)
- [diosbulbin B results in increased response to chemical] which results in decreased abundance of Glucose, in Blood (PMID 32148032)
- [diosbulbin B results in increased response to chemical] which results in increased abundance of Glucose, in Liver (PMID 32148032)
- Glucose affects serotonin metabolic process, in Islets of Langerhans (PMID 40638403)
- [Glucose affects serotonin metabolic process] which results in increased abundance of Serotonin, in Islets of Langerhans (PMID 40638403)
- [lard co-treated with Cholesterol co-treated with Glucose co-treated with Sucrose co-treated with Fructose] affects spermatogenesis, in Testis (PMID 37615203)
- 2-(1,3-benzodioxol-5-yl)-N-(5-methyl-4-(1-(2-methylbenzoyl)-2,3-dihydroindol-5-yl)-1,3-thiazol-2-yl)acetamide inhibits the reaction [Isoflurane inhibits the reaction [[Glucose deficiency co-treated with Oxygen deficiency] results in decreased superoxide dismutase activity]], in Cerebral Cortex, Neurons, Cells, Cultured (PMID 33508982)
- 2-(1,3-benzodioxol-5-yl)-N-(5-methyl-4-(1-(2-methylbenzoyl)-2,3-dihydroindol-5-yl)-1,3-thiazol-2-yl)acetamide promotes the reaction [[Glucose deficiency co-treated with Oxygen deficiency] results in decreased superoxide dismutase activity], in Cerebral Cortex, Neurons, Cells, Cultured (PMID 33508982)
- 2-(4-morpholinyl)-8-phenyl-4H-1-benzopyran-4-one inhibits the reaction [SMARCA4A protein inhibits the reaction [Glucose results in decreased superoxide dismutase activity]], in Podocytes, Cell Line, Transformed (PMID 33270355)
- 4-benzyl-2-methyl-1,2,4-thiadiazolidine-3,5-dione inhibits the reaction [gastrodin inhibits the reaction [Glucose results in decreased superoxide dismutase activity]], in Myocytes, Cardiac, Cell Line (PMID 33764184)
- cyclopamine inhibits the reaction [polydatin inhibits the reaction [[Oxygen deficiency co-treated with Glucose deficiency] results in decreased superoxide dismutase activity]], in Kidney Tubules, Epithelial Cells, Cells, Cultured (PMID 27481074)
- cyclopamine promotes the reaction [[Oxygen deficiency co-treated with Glucose deficiency] results in decreased superoxide dismutase activity], in Kidney Tubules, Epithelial Cells, Cells, Cultured (PMID 27481074)
- Fatty Acids, Nonesterified promotes the reaction [Glucose results in decreased superoxide dismutase activity], in Hepatocytes, Cell Line, Transformed (PMID 39059604)
- gastrodin inhibits the reaction [Glucose results in decreased superoxide dismutase activity], in Myocytes, Cardiac, Cell Line (PMID 33764184)
- [Glucose deficiency co-treated with Oxygen deficiency] results in decreased superoxide dismutase activity, in Cerebral Cortex, Neurons, Cells, Cultured (PMID 33508982)
- Glucose results in decreased superoxide dismutase activity, in Podocytes, Cell Line, Transformed (PMID 33270355)
- Glucose results in decreased superoxide dismutase activity, in Myocytes, Cardiac, Cell Line (PMID 33764184)
- Glucose results in decreased superoxide dismutase activity, in Hepatocytes, Cell Line, Transformed (PMID 39059604)
- Isoflurane inhibits the reaction [2-(1,3-benzodioxol-5-yl)-N-(5-methyl-4-(1-(2-methylbenzoyl)-2,3-dihydroindol-5-yl)-1,3-thiazol-2-yl)acetamide promotes the reaction [[Glucose deficiency co-treated with Oxygen deficiency] results in decreased superoxide dismutase activity]], in Cerebral Cortex, Neurons, Cells, Cultured (PMID 33508982)
- Isoflurane inhibits the reaction [[Glucose deficiency co-treated with Oxygen deficiency] results in decreased superoxide dismutase activity], in Cerebral Cortex, Neurons, Cells, Cultured (PMID 33508982)
- jujuboside A inhibits the reaction [Fatty Acids, Nonesterified promotes the reaction [Glucose results in decreased superoxide dismutase activity]], in Hepatocytes, Cell Line, Transformed (PMID 39059604)
- NFE2L2 protein affects the reaction [gastrodin inhibits the reaction [Glucose results in decreased superoxide dismutase activity]], in Myocytes, Cardiac, Cell Line (PMID 33764184)
- NFE2L2 protein affects the reaction [SMARCA4A protein inhibits the reaction [Glucose results in decreased superoxide dismutase activity]], in Podocytes, Cell Line, Transformed (PMID 33270355)
- [Oxygen deficiency co-treated with Glucose deficiency] results in decreased superoxide dismutase activity, in Kidney Tubules, Epithelial Cells, Cells, Cultured (PMID 27481074)
- polydatin inhibits the reaction [[Oxygen deficiency co-treated with Glucose deficiency] results in decreased superoxide dismutase activity], in Kidney Tubules, Epithelial Cells, Cells, Cultured (PMID 27481074)
- SMARCA4A protein inhibits the reaction [Glucose results in decreased superoxide dismutase activity], in Podocytes, Cell Line, Transformed (PMID 33270355)
- Glucose affects taurine metabolic process, in Islets of Langerhans (PMID 40638403)
- [Glucose affects taurine metabolic process] which results in decreased abundance of Taurine, in Islets of Langerhans (PMID 40638403)
- [Glucose affects taurine metabolic process] which results in increased abundance of hypotaurine, in Islets of Langerhans (PMID 40638403)
- [Glucose co-treated with imeglimin] affects taurine metabolic process, in Islets of Langerhans (PMID 40638403)
- [[Glucose co-treated with imeglimin] affects taurine metabolic process] which results in decreased abundance of Taurine, in Islets of Langerhans (PMID 40638403)
- [[Glucose co-treated with imeglimin] affects taurine metabolic process] which results in increased abundance of hypotaurine, in Islets of Langerhans (PMID 40638403)
- [2,4-Dichlorophenoxyacetic Acid co-treated with Glyphosate co-treated with lard co-treated with Cholesterol co-treated with Glucose co-treated with Sucrose co-treated with Fructose] affects testosterone biosynthetic process, in Serum (PMID 37615203)
- [[2,4-Dichlorophenoxyacetic Acid co-treated with Glyphosate co-treated with lard co-treated with Cholesterol co-treated with Glucose co-treated with Sucrose co-treated with Fructose] affects testosterone biosynthetic process] which results in decreased abundance of Testosterone, in Serum (PMID 37615203)
- [2,4-Dichlorophenoxyacetic Acid co-treated with lard co-treated with Cholesterol co-treated with Glucose co-treated with Sucrose co-treated with Fructose] affects testosterone biosynthetic process, in Serum (PMID 37615203)
- [[2,4-Dichlorophenoxyacetic Acid co-treated with lard co-treated with Cholesterol co-treated with Glucose co-treated with Sucrose co-treated with Fructose] affects testosterone biosynthetic process] which results in decreased abundance of Testosterone, in Serum (PMID 37615203)
- Glucose affects transmission of nerve impulse, in Foot (PMID 22465570)
- KU-32 compound inhibits the reaction [Glucose affects transmission of nerve impulse], in Foot (PMID 22465570)
- jujuboside A inhibits the reaction [Glucose promotes the reaction [[Fatty Acids, Nonesterified affects triglyceride metabolic process] which results in increased abundance of Triglycerides]], in Hepatocytes, Cell Line, Transformed (PMID 39059604)
- bisphenol A inhibits the reaction [Glucose results in increased voltage-gated calcium channel activity], in Pancreas, Insulin-Secreting Cells, Cells, Cultured (PMID 28924161)
- Glucose results in increased voltage-gated calcium channel activity, in Pancreas, Insulin-Secreting Cells, Cells, Cultured (PMID 28924161)
- [furan affects xenobiotic metabolic process] which results in increased abundance of Glucose, in Liver (PMID 32251705)
- rhodioloside inhibits the reaction [[furan affects xenobiotic metabolic process] which results in increased abundance of Glucose], in Liver (PMID 32251705)
